# [Thyroglobulin]-3-iodo-L-tyrosine
KEGG compound C16732

## Properties
  Formula: C10H9IN2O3R2

## Reactions
  [Thyroglobulin]-L-tyrosine + Iodine <=> [Thyroglobulin]-3-iodo-L-tyrosine + Hydroiodic acid (R08520, EC 1.11.1.8)
  [Thyroglobulin]-3-iodo-L-tyrosine + Iodine <=> [Thyroglobulin]-3,5-diiodo-L-tyrosine + Hydroiodic acid (R08521, EC 1.11.1.8)
  [Thyroglobulin]-3,5-diiodo-L-tyrosine + [Thyroglobulin]-3-iodo-L-tyrosine + Hydrogen peroxide <=> Thyroglobulin triiodothyronine + Thyroglobulin dehydroalanine + 2 H2O (R08522, EC 1.11.1.8)

## Cross-references
  PubChem: 96023256
